MNXR149535: abieta-7,13-diene hydroxylase

Reaction: abieta-7,13-diene + a reduced flavin + O2 = an oxidized flavin + abieta-7,13-dien-18-ol + H2O
Not balanced or not checked.
Compounds:
- abieta-7,13-diene (MNXM1997; chebi:30232), C20H32, charge 0, SMILES CC(C)C1=CC2=CC[C@H]3C(C)(C)CCC[C@]3(C)[C@H]2CC1
- a reduced flavin (MNXM728238; chebi:62787), C12H11N4O2*, charge 0, SMILES [*]N1C2=CC(C)=C(C)C=C2NC2=C1NC(=O)NC2=O
- O2 (MNXM735438; chebi:15379), O2, charge 0, SMILES O=O
- an oxidized flavin (MNXM729100; chebi:60531), C12H8N4O2*, charge -1, SMILES [*]N1C2=CC(C)=C(C)C=C2N=C2C(=O)[N-]C(=O)N=C21
- abieta-7,13-dien-18-ol (MNXM731892; chebi:29510), C20H32O, charge 0, SMILES CC(C)C1=CC2=CC[C@H]3[C@](C)(CO)CCC[C@]3(C)[C@H]2CC1
- H2O (WATER; mnx:WATER), H2O, charge 0, SMILES [H]O[H]
EC numbers: 1.14.14.144 (abieta-7,13-diene hydroxylase)

The same reaction in each source database:
- MetaCyc RXN-8507: abieta-7,13-diene + dioxygen + a reduced [NADPH-hemoprotein reductase] => abieta-7,13-dien-18-ol + H2O + an oxidized [NADPH-hemoprotein reductase]
